Organism: Homo sapiens
Source: miRTarBase
Content: experimentally tested microRNA to target interactions; genes are those of the organism named

Weak evidence from HITS-CLIP, PMID 19536157 (12):
SLC22A3 HECW2 HRNR IFRD1 COLEC10 PPARGC1B NFAM1 KCTD6 IER3 FADS3 TIMCC MED23

Weak evidence from HITS-CLIP, PMID 21572407 (1):
- SLC16A10 (solute carrier family 16 member 10)

Weak evidence from HITS-CLIP, PMID 23313552 (5):
CEMIP2, LONRF3, MRPL37, RPL37A, TSC22D2

Weak evidence from HITS-CLIP, PMID 23824327 (9):
COL9A2, AMD1, TRIM33, TMEM78, APOB, MAPK6, SERPINA3, CRIPT, BSPRY

Weak evidence from HITS-CLIP, PMID 27418678 (1):
BASP1

Weak evidence from HITS-CLIP, PMID 28735896 (1):
PTPRT

Weak evidence from PAR-CLIP, PMID 20371350 (8):
- GGA2 (golgi associated, gamma adaptin ear containing, ARF binding protein 2)
- LY6K (lymphocyte antigen 6 family member K)
- CNGA4 (cyclic nucleotide gated channel subunit alpha 4)
- C17orf75 (chromosome 17 open reading frame 75)
- H3-5 (H3.5 histone)
- GDNF (glial cell derived neurotrophic factor)
- IKBIP (IKBKB interacting protein)
- FRMD5 (FERM domain containing 5)

Weak evidence from PAR-CLIP, PMID 21572407 (4):
- HAND1 (heart and neural crest derivatives expressed 1)
- SERTAD3 (SERTA domain containing 3)
- SLC35E2B (solute carrier family 35 member E2B)
- ZNF449 (zinc finger protein 449)

Weak evidence from PAR-CLIP, PMID 22012620 (7):
AHSA2P C7orf33 MEAK7 MTPAP RNF149 SHISA6 TFIP11

Weak evidence from PAR-CLIP, PMID 22100165 (2):
C2CD2, POP4

Weak evidence from PAR-CLIP, PMID 23446348 (5):
EN2, HSP90AA1, KYNU, NBPF8, ZNF703

Weak evidence from PAR-CLIP, PMID 23592263 (8):
- ABCC5 (ATP binding cassette subfamily C member 5)
- CTPS2 (CTP synthase 2)
- FNDC3A (fibronectin type III domain containing 3A)
- IL20RB (interleukin 20 receptor subunit beta)
- MPLKIP (M-phase specific PLK1 interacting protein)
- PEX10 (peroxisomal biogenesis factor 10)
- VPS13B (vacuolar protein sorting 13 homolog B)
- ZNF845 (zinc finger protein 845)

Weak evidence from PAR-CLIP, PMID 24398324 (3):
H3-3B, KCTD2, MBD4

Weak evidence from PAR-CLIP, PMID 26701625 (6):
AMMECR1L ARL4C HIVEP3 MKNK2 SCD SESN1

Weak evidence from PAR-CLIP, PMID 27292025 (2):
AGTPBP1 GINS2

microRNA: hsa-miR-499b-5p
